Key proteins and interactions in coronavirus disease-related pulmonary fibrosis (COVID-PF)
D-Limonene Is a Potential Monoterpene to Inhibit PI3K/Akt/IKK-α/NF-κB p65 Signaling Pathway in Coronavirus Disease 2019 Pulmonary Fibrosis. Fan Yang, et al. Front Med (Lausanne). 2021;8:591830. PMC7985179, F2

Key proteins and interactions in coronavirus disease-related pulmonary fibrosis (COVID-PF). (A) Protein–protein interaction (PPI) network of differential expression protein of COVID-PF. (B) Three important core modules and their relationship displayed in MCODE module analysis. (C) Ranking of correlation degree of key proteins.

Automatic matches of the figure's words to Homo sapiens gene names (unchecked): CASP7, NOD2, IRAK3, CENPA, BUB1B, CD40LG, ACE2, DPP4, FURIN, CENPB, PTX3, IL1B, CGB5, TNF, LGALS3, CGA, TGFBI, PPARG, WT1, CSF1, PRL, VEGFA, CLU, HMGCR, FGFR3, PRKCA, EREG, FGFR2, PRKCG, BDNF, GSK3B, FGF10, NTRK2, GUSB, NRG1, COMT, MTHFR, SPAG9, MUSK, GALC, NTRK1, MAPT, APP, APOE, ALB, VTN, CP, CD86, CD80, TNFRSF11B, SLC6A4, CYP19A1, CD68, TGFB1, SOD1, ACE, IGF1, IL6
